CHMP4B: pathway-derived functional interactions
Reactome functional interaction network. Organism: Homo sapiens.

- CHMP4B acts on [activation, same complex, shared input] RPS27A, UBA52, UBB, UBC.
- CHMP4B acts on [activation] ARL13B, CETN1, CFTR, GABARAP, GABARAPL1, GABARAPL2, HBB, HDAC6, HSPA8, IFT88, MAP1LC3A, MAP1LC3B, MAP1LC3C, PARK7, PCNT, PLIN2, PLIN3, PPIA, RNASE1.
- CHMP4B is acted on by [catalysis, same complex, same reaction, shared input] VPS4A.
- CHMP4B is acted on by [catalysis, same complex, shared input] CHMP5, VPS4B, VTA1.
- CHMP4B is functionally linked, without direction, to [same complex, same reaction, shared input] MVB12A, MVB12B, TSG101, UBAP1, VPS28, VPS37A, VPS37B, VPS37C, VPS37D.
- CHMP4B is functionally linked, without direction, to [same complex, same reaction] CHMP1A.
- CHMP4B is functionally linked, without direction, to [same complex, shared input] CC2D1B, CHMP2A, CHMP2B, CHMP3, CHMP6, CHMP7, IST1, LEMD2, NEDD4L, PDCD6IP, SNF8, SPAST, VPS25, VPS36.
- CHMP4B is functionally linked, without direction, to [same reaction] BECN1, GSDMD, PIK3C3, PIK3R4, UVRAG.
- CHMP4B is functionally linked, without direction, to [shared input] CHMP4A, CHMP4C.